Pathway figure: EV Biogenesis Pathways [84]
Paper: Large extracellular vesicles and blebbisomes in cancer: emerging and translational opportunities highlights. Xin Zhang, et al. Cell Commun Signal. 2026;24(NA). PMC12905855, F2
Possible Homo sapiens genes, matched automatically to the figure's text: PANX1, TSPAN4, ATG7, ROCK1, TSG101, ARF6, RHOA, ARRDC1, DIAPH3

Caption: Schematic of EV Biogenesis Pathways [84]. A Endosome-Derived Vesicles: i) Formed when early endosomes mature into MVBs via ESCRT-dependent processes. Subsequently, Rab GTPases mediate the fusion of MVBs with the plasma membrane, resulting in the extracellular release of ILVs) as exosomes. ii) Protrusion-Shedding Vesicles: Generated through rupture of membrane protrusions (e.g., microvilli) via the ESCRT-III complex. B Apoptosis-Derived Vesicles: iii) ApoBDs: Produced during apoptosis, wherein Caspase-3-mediated cleavage of ROCK1 initiates membrane blebbing and formation of apoptopodia. PANX1, a caspase-regulated channel, and PLEXIN B2 coordinate the development of beaded apoptopodia, which subsequently fragment into multiple ApoBDs. C Plasma Membrane-Budding Vesicles: iv) ARMMs: Induced by ARRDC1, which recruits TSG101 from endosomes to the plasma membrane, triggering membrane curvature and vesicle budding. v) MVs: Generated through activation of ARF6/ERK and RhoA/ROCK signaling pathways, which remodel the actin cytoskeleton and promote PS externalization. NMII facilitates membrane scission. vi) LOs: Formed in response to loss of DIAPH3, which destabilizes the cytoskeletal architecture in cancer cells, promoting large-scale membrane budding. vii) Exophers: Stress-induced EVs that encapsulate aggresomes and dysfunctional organelles (e.g., damaged mitochondria). Initially identified in neurons, exophers have also been isolated from other cell types, including cardiomyocytes and muscle cells. Their biogenesis involves core autophagy genes (ATG5/7) and LC3-associated phagocytosis (LAP)-like pathways, including membrane budding, growth via nanotube connections, and phagocytic release. D Specialized EVs: viii) Migrasomes: Formed by tetraspanin-enriched membrane microdomains that progressively accumulate on retraction fibers of migrating cells, giving rise to bulbous structures that eventually mature into spherical vesicles. ix) MBRs: Released during cytokinesis as the actomyosin ring constricts the intercellular bridge. ESCRT-mediated tubulation facilitates the formation of secondary EVs from the midbody structure. x) Blebbisomes: Generated via NMIIB-driven membrane blebbing in an ATP-dependent manner. These vesicles are capable of simultaneous secretion and uptake, and notably exclude nuclear content
